MNXR203325: 4-hydroxy-3-polyprenylbenzoate 5-hydroxylase

Reaction: 2 oxidized [2Fe-2S]-[ferredoxin] + 3,4-dihydroxy-5-(all-trans-heptaprenyl)benzoate + H2O = 2 reduced [2Fe-2S]-[ferredoxin] + O2 + 4-hydroxy-3-(all-trans-heptaprenyl)benzoate
Not balanced or not checked.
EC numbers: 1.14.15.45 (4-hydroxy-3-polyprenylbenzoate 5-hydroxylase)

The same reaction in each source database:
- Rhea 81247: 4-hydroxy-3-(all-trans-heptaprenyl)benzoate + 2 reduced [2Fe-2S]-[ferredoxin] + O2 + 2 H(+) = 3,4-dihydroxy-5-(all-trans-heptaprenyl)benzoate + 2 oxidized [2Fe-2S]-[ferredoxin] + H2O
